dihydromonapterin-triphosphate (cpd15443) in ModelSEED biochemistry

formula C9H12N5O13P3, charge -4, mass 492.0; SMILES N=c1[nH]c2c(c(=O)[nH]1)N=C([C@H](O)[C@@H](O)COP(=O)([O-])OP(=O)([O-])OP(=O)([O-])[O-])CN2; InChIKey DGGUVLXVLHAAGT-NJGYIYPDSA-J

Synonyms: (2S,3S)-3-(2-amino-4-oxo-3,4,7,8-tetrahydropteridin-6-yl)-2,3-dihydroxypropyl triphosphate; 6-(L-threo-1',2',3'-trihydroxypropyl)-7,8-dihydropterin-3'-triphosphate; 7,8-dihydromonapterin 3'-triphosphate; 7,8-dihydromonapterin triphosphate; D-threo-7,8-dihydroneopterin triphosphate; H2MTP

MetaCyc DIHYDROMONAPTERIN-TRIPHOSPHATE; ChEBI 61186; BiGG dhmptp

Formed in:
- 7,8-Dihydroneopterin 3'-triphosphate <=> dihydromonapterin-triphosphate (rxn08341, EC 5.-.-.-, 5.1.99.7)
Consumed in:
- 3 H2O + dihydromonapterin-triphosphate => 3 Phosphate + 2 H+ + 7,8-dihydromonapterin (rxn26380)